Drug: Carboquone (JAN/INN)
KEGG drug D01270
Also called: Esquinon (TN)

Properties
  Formula: C15H19N3O5
  Exact mass: 321.1325
  Mol weight: 321.33

Efficacy
  Antineoplastic, Alkylating agent

Targets
  DNA

Class
  Antineoplastic
  DG01677  Alkylating agent
  DG01723  Ethylene imine

Classification
  Anatomical Therapeutic Chemical (ATC) classification > L ANTINEOPLASTIC AND IMMUNOMODULATING AGENTS > L01 ANTINEOPLASTIC AGENTS > L01A ALKYLATING AGENTS > L01AC Ethylene imines > L01AC03 Carboquone
  Drug groups > Antineoplastic > DG01677  Alkylating agent > DG01723  Ethylene imine

Comment
  ATC code: L01AC03

Cross-references
  CAS: 24279-91-2
  PubChem: 7848333
  LigandBox: D01270
  NIKKAJI: J16.850E
